ACTR1B: innate immunity interactions
Curated in InnateDB. Organism: Homo sapiens.

- ACTR1B interacts with Stat3 (physical association). pull down, epithelial cell, embryonic kidney cell line, PMID 24013128
- APP interacts with ACTR1B (physical association). protein array, PMID 21832049